sigF regulon
Streptomyces coelicolor A3(2), Abasy Atlas

Regulator gene: SCO4035

Activated targets (1):
- SCO5321, polyketide hydroxylase: strong evidence
